GlnL-GlnG (nitrogen regulation) two-component regulatory system
KEGG module M00497
Type: Functional set Pathway ko02020 Brite ko02022 Comment Signal: Nitrogen limitation [CPD: C00697 ] Reference module
This entry has been withdrawn from the current release.

Required orthologs, block by block
1) two-component system, NtrC family, nitrogen regulation sensor histidine kinase GlnL (glnL, ntrB, K07708) Genes: E. coli glnL.
2) two-component system, NtrC family, nitrogen regulation response regulator GlnG (glnG, ntrC, K07712) Genes: E. coli glnG.

Logical definition
K07708 K07712
